ATP5F1D (Homo sapiens): relations recorded in HumanCyc
These relations were computed from reaction records, so a cited paper may support only one of the underlying steps.

ATP5F1D catalyses a step that follows the step catalysed by AK1 [PMID 12110673]; AK2 [PMID 195572, 8843353, 9434148, 11485571, 11959398, 12110673 and 1 more]; AK3 [PMID 11485571, 11959398, 12110673, 15528193]; AK4 [PMID 12110673]; AK5 [PMID 10215863, 12110673]; AK7 [PMID 12110673]; AK8 [PMID 12110673]; DNM1 [PMID 12110673]; DNM1L [PMID 12110673]; DNM2 [PMID 12110673]; DNM3 [PMID 12110673]; GUK1 [PMID 8663313, 12110673]; LHPP [PMID 12110673]; LSG1 [PMID 12110673]; MTG1 [PMID 12110673]; NADK [PMID 11594753, 12110673]; NAXD [PMID 12110673, 21994945]; NME1 [PMID 9924799, 12110673]; NME2 [PMID 9924799, 12110673]; NME2P1 [PMID 12110673]; NME3 [PMID 12110673]; NME4 [PMID 9098850, 9099850, 11959398, 12110673, 15528193]; NME5 [PMID 12110673]; NME6 [PMID 12110673]; NME7 [PMID 12110673].
ATP5F1D catalyses a step that follows the step catalysed by NOCT [PMID 12110673, 31147539]; NTPCR [PMID 12110673, 17291528]; PPA1 [PMID 12110673]; PPA2 [PMID 12110673]; PRUNE1 [PMID 12110673].
ATP5F1D catalyses a step that precedes the step catalysed by ADCY1 [PMID 12110673]; ADCY10 [PMID 12110673]; ADCY2 [PMID 12110673]; ADCY3 [PMID 12110673]; ADCY4 [PMID 12110673]; ADCY5 [PMID 12110673]; ADCY6 [PMID 12110673]; ADCY7 [PMID 12110673]; ADCY8 [PMID 12110673]; ADCY9 [PMID 12110673]; CGAS [PMID 12110673, 30007416]; ENTPD1 [PMID 8529670, 8955160, 12110673]; ENTPD3 [PMID 12110673]; ENTPD8 [PMID 12110673]; NADK [PMID 11594753, 12110673]; NME1 [PMID 9924799, 12110673]; NME2 [PMID 9924799, 12110673]; NME2P1 [PMID 12110673]; NME3 [PMID 12110673]; NME4 [PMID 9098850, 9099850, 11959398, 12110673, 15528193]; NME5 [PMID 12110673]; NME6 [PMID 12110673]; NME7 [PMID 12110673]; OAS1 [PMID 3753689, 12110673]; OAS2 [PMID 3350819, 12110673].
ATP5F1D catalyses a step that precedes the step catalysed by OAS3 [PMID 3350819, 9880533, 12110673].